NKX2-5 (NK2 transcription factor related, locus 5 (Drosophila))
Signalling relations curated in SPIKE. Organism: Homo sapiens.

- Upstream: SUMO ligases activates (+) NKX2-5 by sumoylation [Wang 2008, PMID 18579533]
- Interacts with: HIPK1 (IP) [PMID 16189514]; CAMTA2 (Y2H) [PMID 16678093, 17145710]; TBX5 (Y2H) [PMID 17145710]